Gs Serotonergic Smooth Muscle Contraction (SMP0127045)

Organism: Homo sapiens
Category: Physiological

Summary
Serotonergic (5-HT4) receptors are typically coupled to Gs proteins. Activation of Gs proteins stimulates adenylate cyclase (AC), leading to increased production of cyclic AMP (cAMP) from ATP.Gs proteins stimulate adenylate cyclase (AC) to produce cyclic AMP (cAMP). The increase in cAMP levels activates protein kinase A (PKA) through the cAMP-PKA pathway. PKA activation can lead to smooth muscle contraction in the GI tract. This increased contractility promotes peristalsis and enhances gastric emptying by propelling food and digestive contents through the GI tract. Specifically, Gs proteins activate adenylate cyclase isoform 6 (AC6) or adenylate cyclase isoform 5 (AC5), both of which are part of the adenylate cyclase family of enzymes. This activation of AC leads to an increase in cAMP levels in the cell, which subsequently activates downstream signaling pathways mediated by cAMP-dependent protein kinase A (PKA) and other cAMP-responsive proteins. Signaling through G protein-coupled receptors (GPCRs) mediates numerous airway smooth muscle (ASM) functions including contraction, growth, and "synthetic" functions that orchestrate airway inflammation and promote remodeling of airway architecture.

Proteins
Myosin light chain kinase, smooth muscle (MYLK, Q15746); Guanine nucleotide-binding protein G(s) subunit alpha isoforms short (GNAS, P63092); 5-hydroxytryptamine receptor 4 (HTR4, Q13639); Myosin light chain 3 (MYL3, P08590); Voltage-dependent L-type calcium channel subunit beta-1 (CACNB1, Q02641); Voltage-dependent L-type calcium channel subunit alpha-1C (CACNA1C, Q13936); Intermediate conductance calcium-activated potassium channel protein 4 (KCNN4, O15554); Adenylate cyclase type 5 (ADCY5, O95622); Voltage-dependent calcium channel subunit alpha-2/delta-1 (CACNA2D1, P54289); Calmodulin; Kinase

Genes in the diagram
PRKAR1A, PRKAR2A, PPP1CB, CALM1

Compounds and other labels in the diagram
Activation; Calcium; Guanosine diphosphate; Guanosine triphosphate adenosine; Magnesium; Manganese; Phosphate; Potassium; Protein; Pyrophosphate; Serotonin; Triphosphate

References
PMID 12648290, PMID 22750270, PMID 30771352, PMID 9655677, PMID 3417683, PMID 3357795, PMID 2789520, PMID 10198165, PMID 8575746, PMID 9160829, PMID 6385987, PMID 7925473, PMID 12508121, PMID 2843813